Dihydromethylsterigmatocystin (cpd02449) in ModelSEED biochemistry

formula C19H16O6, charge 0, mass 342.0; SMILES COc1cccc2oc3c4c(cc(OC)c3c(=O)c12)O[C@H]1OCC[C@@H]41; InChIKey WSBZDTWHZJNGKQ-ZRNGKTOUSA-N

Synonyms: (3aR,12cS)-6,8-dimethoxy-1,2,3a,12c-tetrahydro-7H-furo[3',2':4,5]furo[2,3-c]xanthen-7-one; 1,2-Dihydro-O-methylsterigmatocystin; 8-O-Methyldihydrosterigmatocystin; DHOMST; Dhomst; Dihydro-O-methylsterigmatocystin

KEGG C03944; ChEBI 72678

Formed in:
- S-Adenosyl-L-methionine + dihydrosterigmatocystin <=> S-Adenosyl-homocysteine + H+ + Dihydromethylsterigmatocystin (rxn40144)
Consumed in:
- 2 NADPH + 2 O2 + 2 H+ + Dihydromethylsterigmatocystin => H2O + 2 NADP + CO2 + Methanol + Aflatoxin B2 (rxn40152)
- Dihydromethylsterigmatocystin => Aflatoxin G2 (rxn40271)
- 2 O2 + Dihydromethylsterigmatocystin + 2 reduced [NADPH--hemoprotein reductase] <=> H2O + CO2 + 2 H+ + Methanol + Aflatoxin B2 + 2 oxidized [NADPH--hemoprotein reductase] (rxn50425)